Enzyme: alpha-maltose-1-phosphate synthase
EC 2.4.1.342
Class: Transferases > Glycosyltransferases > Hexosyltransferases
Systematic name: ADP-alpha-D-glucose:alpha-D-glucose-1-phosphate 4-alpha-D-glucosyltransferase (configuration-retaining)
Also called: glgM (gene name)

Reaction
- ADP-alpha-D-glucose + alpha-D-glucose-1-phosphate = ADP + alpha-maltose-1-phosphate

Reactions in KEGG
- ADP-glucose + D-Glucose 1-phosphate <=> ADP + alpha-Maltose 1-phosphate (R11530)

Substrates
- ADP-alpha-D-glucose; alpha-D-glucose-1-phosphate

Products
- ADP; alpha-maltose-1-phosphate

Pathways
- Starch and sucrose metabolism (map00500)
- Metabolic pathways (map01100)

Comment
- The enzyme, found in Mycobacteria, can also use UDP-alpha-D-glucose with much lower catalytic efficiency.

Orthologs
- alpha-maltose-1-phosphate synthase (glgM, K16148)

History
- EC 2.4.1.342 created 2016

References
- Koliwer-Brandl H et al. Metabolic Network for the Biosynthesis of Intra- and Extracellular alpha-Glucans Required for Virulence of Mycobacterium tuberculosis. PLoS Pathog 12:e1005768 (2016) PMID:27513637
